An enzyme

## Reactions in KEGG
4-Chlorobenzoate + H2O <=> 4-Hydroxybenzoate + Cl- + H+ (R01307)

This enzyme is Deleted entry.
EC 3.8.1.6
Class: Hydrolases > Acting on halide bonds > In carbon-halide compounds

## Comment
Deleted entry: 4-chlorobenzoate dehalogenase. This activity has been shown to be identical to EC 3.8.1.7.

## History
EC 3.8.1.6 created 1989, modified 1999, deleted 2026
